Receptor: GLRA2
Organism: Homo sapiens
Protein name: Glycine receptor subunit alpha-2

Ligands in cell-cell communication lists:
- FAM3C (Protein FAM3C): listed by CellPhoneDB (via LIANA), CellTalkDB, LIANA consensus, NicheNet v1, NicheNet v2; predicted; PMID 32103204
- Glycine: listed by MEBOCOST, MetaLinksDB; metabolite receptor; metabolite activation; score 936
- Taurine: listed by MEBOCOST, MetaLinksDB; metabolite receptor; metabolite activation; score 800
- Ethanol: listed by MetaLinksDB; metabolite activation; score 800
- Gly (made or released through SHMT1+SHMT2+SLC32A1): listed by NeuronChatDB; Neurotransmitter
- Glycine (made or released through SLC6A5+SHMT1): listed by CellPhoneDB v5; Signaling by Glycine; ligand-receptor
- Glycine (made or released through SLC6A5+SHMT2): listed by CellPhoneDB v5; Signaling by Glycine; ligand-receptor
- Glycine (made or released through SLC6A9+SHMT1): listed by CellPhoneDB v5; Signaling by Glycine; ligand-receptor
- Glycine (made or released through SLC6A9+SHMT2): listed by CellPhoneDB v5; Signaling by Glycine; ligand-receptor
- SHMT1+SLC6A5: listed by OmniPath ligrecextra
- SHMT1+SLC6A9: listed by OmniPath ligrecextra
- SHMT2+SLC6A5: listed by OmniPath ligrecextra
- SHMT2+SLC6A9: listed by OmniPath ligrecextra
- SLC6A5+SHMT1: listed by CellChatDB v2; Glycine signalling; non-protein signaling; PMID 9131721
- SLC6A5+SHMT2: listed by CellChatDB v2; Glycine signalling; non-protein signaling; PMID 9131721
- SLC6A9+SHMT1: listed by CellChatDB v2; Glycine signalling; non-protein signaling; PMID 9131721
- SLC6A9+SHMT2: listed by CellChatDB v2; Glycine signalling; non-protein signaling; PMID 9131721
- Zinc: listed by MEBOCOST; metabolite receptor
- beta-Alanine: listed by MetaLinksDB; metabolite activation; score 800